A lipid-related gene of Mus musculus (LIPID MAPS Proteome Database).

EC Number: 1.1.1.62
Catalytic Activity: 17-beta-estradiol + NAD(P)(+) = estrone + NAD(P)H.
Catalytic Activity: Testosterone + NAD(+) = androstenedione + NADH.
Function: Capable of catalyzing the interconversion of testosterone and androstenedione, as well as estradiol and estrone. Also has 20-alpha-HSD activity. Uses NADH while EDH17B3 uses NADPH (By similarity). {ECO:0000250}.
Similarity: Belongs to the short-chain dehydrogenases/reductases (SDR) family. {ECO:0000305}.
Subcellular Location: Membrane {ECO:0000305}; Single-pass type II membrane protein {ECO:0000305}.
KEGG pathways: Ovarian steroidogenesis; Steroid hormone biosynthesis
GO function: estradiol 17-beta-dehydrogenase activity (IEA); testosterone dehydrogenase (NAD+) activity (IEA)
GO process: in utero embryonic development (IMP); placenta development (IMP); response to retinoic acid (IEA); steroid biosynthetic process (IEA)
GO component: integral component of membrane (IEA)
Domains: Glucose/ribitol dehydrogenase; NAD(P)-binding domain; Short-chain dehydrogenase/reductase SDR; Short-chain dehydrogenase/reductase, conserved site

The entry described above is Hsd17b2, hydroxysteroid (17-beta) dehydrogenase 2 (Mus musculus).